# H2BC17
Organism: Homo sapiens
Identifier: P23527
Protein name: Histone H2B type 1-O

Regulation collected from pathway and interaction resources:
1. KAT8+MSL1+MSL2+MSL3 complex inhibits H2BC17 [SIGNOR; PMID 21726816]
2. SLBP (Histone RNA hairpin-binding protein) activates H2BC17 [SIGNOR; PMID 19155325]
3. STK4 (Serine/threonine-protein kinase 4) acts on H2BC17 [dbPTM; PMID 12757711]
4. Signalling regulators without a cited paper, each acts on H2BC17: AURKB [PhosphoSite]
5. AR (Androgen receptor) regulates transcription of H2BC17 [HTRIdb; PMID 20610535]
6. FOXP3 (Forkhead box protein P3) regulates transcription of H2BC17 [HTRIdb; PMID 20554955]
7. Phosphorylation at Ser15 by STK4 [dbPTM; PMID 12757711]
8. Monoubiquitination at Lys35 by MSL3 [SIGNOR; PMID 21726816]; MSL1 [SIGNOR; PMID 21726816]; MSL2 [SIGNOR; PMID 21726816]; KAT8 [SIGNOR; PMID 21726816]
9. Phosphorylation at Ser79 by AURKB [PhosphoSite]
10. Phosphorylation at Tyr84 by AURKB [PhosphoSite]

Intercellular roles and location: intracellular